# mmu-miR-490-5p

Organism: Mus musculus
Source: miRTarBase
Content: experimentally tested microRNA to target interactions; genes are those of the organism named

Weak evidence from HITS-CLIP, PMID 21258322 (2):
Fndc7, Ptp4a3

Weak evidence from HITS-CLIP, PMID 23597149 (1):
- Slc6a17 (solute carrier family 6 (neurotransmitter transporter), member 17)

Weak evidence from HITS-CLIP, PMID 25083871 (5):
Nav2 Fem1b Tmf1 Gprc5c Grhl1
